Pathway figure: Summarized pathway of C4 photosynthetic metabolism in dynamic response to recovery from sudden heat shock (SHS) in two maize lines grown under different CO2 levels
Paper: Systematic biology analysis on photosynthetic carbon metabolism of maize leaf following sudden heat shock under elevated CO2. Mingnan Qu, et al. Sci Rep. 2018;8:7849. PMC5959914, F7

Caption: Summarized pathway of C4 photosynthetic metabolism in dynamic response to recovery from sudden heat shock (SHS) in two maize lines grown under different CO2 levels. Three C4 key photosynthetic enzyme were indicated in red color. In terms of each inserted panel, red and green lines represent recovery profiling of metabolites in B76 and B106, respectively, while solid and dotted line represent elevated and ambient CO2, respectively. The key metabolites identified by feature extraction approach that can greatly explain the photosynthetic rates in response to recovery from SHS were highlighted in bold fonts.
